Category: Testicular germ cell tumors
Organism: Homo sapiens
Source: UniProt tissue, tissue

Members (3):
1. DPPA3, ESX1, PLAAT3